Data on one enzyme class from the literature (BRENDA)
Reaction: (R)-2-haloacid + H2O = (R)-2-hydroxyacid + halide
Natural substrates and products in Pseudomonas putida: (R)-2-haloacid + H2O -> (R)-2-hydroxyacid + halide [Weightman 1982]; (S)-2-haloacid + H2O -> (S)-2-hydroxyacid + halide [Weightman 1982]
Substrates and products in Pseudomonas putida: (R)-2-haloacid + H2O -> (R)-2-hydroxyacid + halide [Soda 1996]; (S)-2-haloacid + H2O -> (S)-2-hydroxyacid + halide [Soda 1996]
Inhibitors (-) in Pseudomonas putida: N-ethylmaleimide (dithiothreitol partially protects from inhibition) [Weightman 1982]; p-chloromercuribenzoate [Weightman 1982, Soda 1996]; N-ethylmaleimide [Soda 1996]
Natural substrates and products in Pseudomonas putida PP3: (R)-2-haloacid + H2O -> (R)-2-hydroxyacid + halide [Weightman 1982]; (S)-2-haloacid + H2O -> (S)-2-hydroxyacid + halide [Weightman 1982]
Substrates and products in Pseudomonas putida PP3: (R)-2-haloacid + H2O -> (R)-2-hydroxyacid + halide [Soda 1996]; (S)-2-haloacid + H2O -> (S)-2-hydroxyacid + halide [Soda 1996]

Substrates and products in Pseudomonas putida AJ1/23: (R)-2-haloacid + H2O -> (R)-2-hydroxyacid + halide [Soda 1996]; (S)-2-haloacid + H2O -> (S)-2-hydroxyacid + halide [Soda 1996]

Enzyme: EC 3.8.1.11: 2-haloacid dehalogenase (configuration-retaining).
Class: Hydrolases > Acting on halide bonds > In carbon-halide compounds
Synonyms: 2-haloalkanoic acid dehalogenase, 2-haloalkanoid acid halidohydrolase, DL-2-haloacid dehalogenase, DL-DEXr
Protein in Pseudomonas putida: PP3 [Weightman 1982, Soda 1996]
Protein in Pseudomonas putida PP3: PP3 [Weightman 1982, Soda 1996]

References:
[Weightman 1982] Weightman, A.J.; Weightman, A.L.; Slater, J.H. Stereospecificity of 2-monochloropropionate dehalogenation by the two dehalogenases of Pseudomonas P3: evidence for two different dehalogenation mechanisms (1982), J. Gen. Microbiol., 128, 1755-1762.
[Soda 1996] Soda, K.; Kurihara, T.; Liu, J.Q.; Nardi-Dei, V.; Park, C.; Miyagi, M.; Tsunasawa, S.; Esaki, N. Bacterial 2-haloacid dehalogenases: Structures and catalytic properties (1996), Pure Appl. Chem., 68, 2097-2103.